Summary of mechanisms of action underlying MEMP HT in BC cells
Novel Melatonin, Estrogen, and Progesterone Hormone Therapy Demonstrates Anti-Cancer Actions in MCF-7 and MDA-MB-231 Breast Cancer Cells. Mahmud Hasan, et al. Breast Cancer (Auckl). 2020;14:1178223420924634. PMC7318814, Figure 6

Summary of mechanisms of action underlying MEMP HT in BC cells. As depicted, MEMP HT inhibits proliferation and migration in MCF-7 cells (A) and MDA-MB-231 BC cells (B). Acute (1 hour) or chronic (24 hours) exposure to the MEK1/2 (PD98059) or MEK5 (BIX02189) inhibitors in MCF-7 cells decreased pERK1/2 and pERK5 (trends), respectively, leading to decreases in NF-κB and increases in Elf-5. In MCF-7 cells, MEMP HT alone increased pERK5 in MCF-7 cells, which was blocked in the presence of 02189 and PD98059, suggesting that both MEK1/2 and 5 modulate MEMP HT’s actions on pERK5. β1-INTEGRIN levels increased only when MEMP HT was combined with PD98059 suggesting that a co-(up)-regulation of β1-INTEGRIN occurred between MEMP HT and MEK1/2. For NF-κB, the BIX02189-mediated up-regulation of NF-κB was blocked in the presence of MEMP HT, suggesting that the MEK5 pathway inhibits NF-κB and MEMP HT reverses this. For MDA-MB-231 cells, acute (1 hour) exposure to the MEK1/2 (PD98059) or MEK5 (02189) inhibitors decreased pERK1/2 and pERK5, respectively; however, chronic (24 hours) exposure to PD98059 alone produced a compensatory up-regulation of MEK1/2 and MEK5 pathways leading to increases in pERK1/2, pERK5, and RUNX2; RUNX2 was blocked when MEMP HT was combined with PD98059. Although MEMP HT alone was without effect on the proteins examined, when it was combined with PD98059 a compensatory up-regulation of pERK1/2 and β1-INTEGRIN occurred and when combined with 02189 a compensatory up-regulation of pERK1/2, β1-INTEGRIN, and Elf-5 occurred suggesting cross-modulation of these signaling pathways is occurring in MDA-MB-231 cells distinct from that of MCF-7 cells. BC indicates breast cancer; MEMP HT, melatonin, estrogen, and progesterone hormone therapy.

Possible Homo sapiens genes, matched automatically to the figure's text: HT, ELF5, RUNX2
